# glucomannan degradation locus of Chitinophaga pinensis (PUL0440)

Experimentally studied polysaccharide utilization locus (dbCAN-PUL).
Substrate: glucomannan
Direction: degradation
Organism: Chitinophaga pinensis
Genome: NC_013132.1 , 3320046-3334701
Loci: Cpin_2720-Cpin_2725
Evidence: mass spectrometry, high performance anion exchange chromatography
PMID: 28069559
CAZyme families: GH2,GH76
Paper: Proteomic insights into mannan degradation and protein secretion by the forest floor bacterium Chitinophaga pinensis. 28069559, J Proteomics. 2017 Mar 6;156:63-74. doi: 10.1016/j.jprot.2017.01.003. Epub 2017 Jan 6.

Together with fungi, saprophytic bacteria are central to the decomposition and recycling of biomass in forest environments. The Bacteroidetes phylum is abundant in diverse habitats, and several species have been shown to be able to deconstruct a wide variety of complex carbohydrates. The genus Chitinophaga is often enriched in hotspots of plant and microbial biomass degradation. We present a proteomic assessment of the ability of Chitinophaga pinensis to grow on and degrade mannan polysaccharides, using an agarose plate-based method of protein collection to minimise contamination with exopolysaccharides and proteins from lysed cells, and to reflect the realistic setting of growth on a solid surface. We show that select Polysaccharide Utilisation Loci (PULs) are expressed in different growth conditions, and identify enzymes that may be involved in mannan degradation. By comparing proteomic and enzymatic profiles, we show evidence for the induced expression of enzymes and PULs in cells grown on mannan polysaccharides compared with cells grown on glucose. In addition, we show that the secretion of putative biomass-degrading enzymes during growth on glucose comprises a system for nutrient scavenging, which employs constitutively produced enzymes. SIGNIFICANCE OF THIS STUDY: Chitinophaga pinensis belongs to a bacterial genus which is prominent in microbial communities in agricultural and forest environments, where plant and fungal biomass is intensively degraded. Such degradation is hugely significant in the recycling of carbon in the natural environment, and the enzymes responsible are of biotechnological relevance in emerging technologies involving the deconstruction of plant cell wall material. The bacterium has a comparatively large genome, which includes many uncharacterised carbohydrate-active enzymes. We present the first proteomic assessment of the biomass-degrading machinery of this species, focusing on mannan, an abundant plant cell wall hemicellulose. Our findings include the identification of several novel enzymes, which are promising targets for future biochemical characterisation. In addition, the data indicate the expression of specific Polysaccharide Utilisation Loci, induced in the presence of different growth substrates. We also highlight how a constitutive secretion of enzymes which deconstruct microbial biomass likely forms part of a nutrient scavenging process.

Genes in order:

CPIN_RS13565, 1-3123 (-): CAZyme, GH2
CPIN_RS13570, 3258-4937 (-): RagB/SusD family nutrient uptake outer membrane protein
CPIN_RS13575, 4949-8086 (-): transporter, TC 1.B.14.6.1
CPIN_RS13580, 8381-12457 (+): transcription factor, Mga,HTH_AraC,DBD-SUPERFAMILY + 0035607
CPIN_RS13590, 13049-14656 (+): CAZyme, GH76